Ligand: ADAM2
Organism: Homo sapiens
Protein name: Disintegrin and metalloproteinase domain-containing protein 2

Receptors in cell-cell communication lists:
- ITGA6 (Integrin alpha-6): listed by CellTalkDB, ConnectomeDB2025, LIANA consensus, LRdb, NicheNet v1, NicheNet v2, OmniPath ligrecextra, Ramilowski 2015, connectomeDB2020, iTALK; plasma membrane ligand; inferred from the human pair; literature supported; stimulation; PMID 9889149, 10518536
- ITGA9 (Integrin alpha-9): listed by CellTalkDB, Cellinker (via LIANA), ConnectomeDB2025, LIANA consensus, LRdb, NicheNet v2, OmniPath ligrecextra, Ramilowski 2015, connectomeDB2020, iTALK; plasma membrane ligand; inferred from the human pair; literature supported; PMID 21060781
- ITGB1 (Integrin beta-1): listed by CellTalkDB, ConnectomeDB2025, LIANA consensus, LRdb, NicheNet v1, NicheNet v2, OmniPath ligrecextra, Ramilowski 2015, connectomeDB2020, iTALK; plasma membrane ligand; inferred from the human pair; literature supported; stimulation; PMID 9889149, 10518536
- ITGB7 (Integrin beta-7): listed by CellTalkDB, Cellinker (via LIANA), ConnectomeDB2025, LIANA consensus, LRdb, NicheNet v2, OmniPath ligrecextra, Ramilowski 2015, connectomeDB2020, iTALK; plasma membrane ligand; inferred from the human pair; literature supported; PMID 21060781
- CD9 (CD9 antigen): listed by Baccin 2019 (via LIANA), CellTalkDB, ConnectomeDB2025, LIANA consensus, LRdb, NicheNet v2, OmniPath ligrecextra, Ramilowski 2015, iTALK; inferred from the human pair; literature supported; PMID 10518536, 16189514
- ITGA4 (Integrin alpha-4): listed by ConnectomeDB2025; inferred from the human pair; PMID 21060781